EC 1.1.1.40: malate dehydrogenase (oxaloacetate-decarboxylating) (NADP+) (BRENDA) (part 4 of 10)
Reaction: (S)-malate + NADP+ = pyruvate + CO2 + NADPH
Function in Arabidopsis thaliana: malfunction (loss of cytosolic NADP-malic enzyme 2 in Arabidopsis thaliana is associated with enhanced susceptibility to Colletotrichum higginsianum, transient apoplastic reactive oxygen species production after elicitation and callose papilla formation after infection are dampened in mutant nadp-me2) [Voll 2012]; analysis of transcriptional co-response patterns related NADP-ME2 to plant defence responses, overview [Voll 2012]; physiological function (ADP-ME2 is an important player in plant basal defence, where it is involved in the generation of reactive oxygen species, NADP-ME2 is dispensable for later defence responses, overview) [Voll 2012]; malfunction (seeds of isoform nadp-me1 mutant are less sensitive to the abscisic acid repression of germination and loss viability more rapidly than wild type) [Arias 2018]; physiological function (isoform NADP-ME1 plays a specialized role, linked to abscisic acid signalling during the seed development as well as in the response to water deficit stress) [Arias 2018]; malfunction (seeds of Arabidopsis thaliana lacking a functional enzyme isoform NADP-ME1 have reduced seed viability relative to the wild type. Seeds of the loss-of-function mutant display higher levels of protein carbonylation than those of the wild type) [Yazdanpanah 2019]; physiological function (isoform NADP-ME1 activity is required for protecting seeds against oxidation during seed dry storage) [Yazdanpanah 2019]; metabolism (the enzyme metabolizes malate, which is important for stabilizing cytoplasmic pH, controlling stomatal aperture, increasing resistance to aluminum excess and pathogens. Pyruvate, another product of the enzyme reaction, participates in the synthesis of defense compounds such as flavonoids and lignin, which are involved in stresses tolerance such as mechanical wounding and pathogen invasion. Moreover, the enzyme provides essential reductive coenzyme NADPH in the biosynthesis of flavonoids and lignin. On the other hand, NADPH is crucial for reactive oxygen species metabolizing systems such as the ascorbate-glutathione pathway and NADPH-dependent thioredoxin reductase, and is also required by apoplastic oxidative burst in most plant-pathogen interactions) [Chen 2019]; physiological function (the enzyme plays important roles in diverse stress responses (pathogen infection, ozone stress, drought stress, salt stress, metal excess, temperature stress, wounding and UV radiation)) [Chen 2019]
Expression in Arabidopsis thaliana: down-regulated (25% diminished cytosolic enzyme activity is found in Arabidopsis thaliana seedlings exposed to short-term low temperature (4°C for 48 h)) [Begara-Morales 2019]; up-regulated (isoform NADP-ME1 transcript and protein are almost undetectable during normal vegetative growth, but gradually increase and reach levels higher than those of the other isoforms in the latest stages of seed development (reaching a value 136fold higher at 18 days after pollination). The treatment with 0.01 mM abscisic acid, 100 mM NaCl and 225 mM mannitol specifically induces the accumulation of isoform NADP-ME1 in seedlings and roots) [Arias 2018]; up-regulated (enzyme isoform NADP-ME1 expression is increased in imbibed aged as compared with non-aged seeds) [Yazdanpanah 2019]
Localisation in Arabidopsis thaliana: plastid (NADP-ME4 is localized to plastids) [Wheeler 2005]; chloroplast (isozyme NADP-ME4) [Gerrard Wheeler 2008]; cytosol (isozymes NADP-ME1-3) [Gerrard Wheeler 2008]; cytosol [Gerrard Wheeler 2009, Begara-Morales 2019, Arias 2018, Tronconi 2018, Chen 2019]; cytosol (NADP-malic enzyme 2) [Voll 2012]; mitochondrion [Tronconi 2018]; plastid [Tronconi 2018]
Source tissue in Arabidopsis thaliana: cotyledon (NADP-ME4 is found in guard cells of cotyledonous leaves) [Wheeler 2005]; embryo (activity is detected in the central vasculature of the siliques) [Wheeler 2005]; embryo (activity is detected in the embryo at all developmental stages, including the seed attachment point and the integuments, NADP-ME4) [Wheeler 2005]; embryo (at the globular and heart stage, detected in the funiculus and vascular tissue of the siliques, NADP-ME2) [Wheeler 2005]; embryo (expression of NADP-ME1 from the torpedo stage onward) [Wheeler 2005]; endosperm (NADP-ME4) [Wheeler 2005]; filament (NADP-ME4) [Wheeler 2005]; flower (sepals and filaments of developed flowers, NADP-ME2) [Wheeler 2005]; hypocotyl (NADP-ME4) [Wheeler 2005]; leaf (expression of NADP-ME2 in all cell types, being particularly strong in the trichome basal cells and hydatodes) [Wheeler 2005]; leaf (expression of NADP-ME3 is restricted to the trichomes and trichome basal cells of leaves and stems) [Wheeler 2005]; leaf (NADP-ME4) [Wheeler 2005]; NADP-ME2 activity is detected in all reproductive organs [Wheeler 2005]; NADP-ME4 is detected in all vegetative organs [Wheeler 2005]; no activity of NADP-ME1 is detectable in leaves and stems throughout growth, not expressed in floral organs [Wheeler 2005]; petiole (NADP-ME4) [Wheeler 2005]; pollen (expression of NADP-ME3 exclusively in pollen from the latest maturation stage up to its germination on the stigma) [Wheeler 2005]; pollen (NADP-ME4) [Wheeler 2005]; root (expression of NADP-ME2 throughout all the tissues, except for root tips) [Wheeler 2005]; root (stele, mainly at emerging lateral roots and at root tips, NADP-ME4) [Wheeler 2005]; secondary root (NADP-ME1 expression only in some secondary roots, where it is confined to the stele and excluded from the tips) [Wheeler 2005]; sepal (NADP-ME2) [Wheeler 2005]; sepal (NADP-ME4) [Wheeler 2005]; silique (in developing siliques, NADP-ME2 activity is found at both ends, the stigmatic papillae and the abscission zone. Detected in the funiculus and vascular tissue of the siliques, NADP-ME2) [Wheeler 2005]; stele (of root) [Wheeler 2005]; stem (expression of NADP-ME3 is restricted to the trichomes and trichome basal cells of leaves and stems) [Wheeler 2005]; stem (NADP-ME4) [Wheeler 2005]; stigma (NADP-ME4) [Wheeler 2005]; vascular system (NADP-ME4) [Wheeler 2005]; leaf [Hameister 2007, Gerrard Wheeler 2008, Voll 2012, Begara-Morales 2019]; NADP-ME2 and 4 are constitutively expressed, while NADP-ME1 is restricted to secondary roots and NADP-ME3 to trichomes and pollen [Gerrard Wheeler 2008]
Source tissue in Arabidopsis thaliana: pollen (isozyme NADP-ME3) [Gerrard Wheeler 2008]; root (isozyme NADP-ME1) [Gerrard Wheeler 2008]; trichome (isozyme NADP-ME3) [Gerrard Wheeler 2008]; seedling [Begara-Morales 2019]; seed [Arias 2018, Yazdanpanah 2019]
Post-translational modification in Arabidopsis thaliana: nitration (Tyr-73 of the enzyme is exclusively nitrated to 3-nitrotyrosine by peroxynitrite) [Begara-Morales 2019]
Variants in Arabidopsis thaliana: expression of NADP-MDH is not affected in knock-out plants, knock-out mutant lines At5g58340::tDNA-1, SALK_053119, and At5g58340::tDNA-2, SALK_018118, carrying a DNA insert in the 5' region [Hameister 2007]; construction of deletion mutants of isozyme NADP-ME2 [Gerrard Wheeler 2008]; R115A (site-directed mutagenesis, mutation of isozyme NADP-ME2, the mutant shows similar kinetics as the wild-type isozyme NADP-ME2, but loses the activation ability of fumarate) [Gerrard Wheeler 2008]; generation of knock-out mutants nadp-me2.1 and -2.2 by Agrobacterium tumefaciens strain GV3101-mediated transformation using the vacuum infiltration method [Voll 2012]; R115A (site-directed mutagenesis of isozyme NADP-ME2, the mutant displays a marked inhibition in the presence of all the organic acids tested, also fumarate) [Arias 2013]
Subunits in Arabidopsis thaliana: x * 65000, SDS-PAGE [Gerrard Wheeler 2008]; x * 84300, LY-tagged enzyme, SDS-PAGE [Begara-Morales 2019]
Molecular weight in Arabidopsis thaliana: 65000 Da (x * 65000, SDS-PAGE) [Gerrard Wheeler 2008]; 65000 Da (SDS-PAGE) [Gerrard Wheeler 2009]; 243000 Da (gel filtration) [Gerrard Wheeler 2009]; 249000 Da (gel filtration) [Gerrard Wheeler 2009]
pH optimum in Arabidopsis thaliana: 7 (assay at, reverse reaction) [Gerrard Wheeler 2008]; 7.5 (assay at, forward reaction) [Gerrard Wheeler 2008]; 7 (assay at) [Voll 2012]; 7 (reductive carboxylation of pyruvate) [Arias 2013]; 7.5 (oxidative decarboxylation of malate) [Arias 2013]
pH range in Arabidopsis thaliana: 5-8.9 [Gerrard Wheeler 2008]
Temperature optimum in Arabidopsis thaliana: 30 °C (assay at) [Gerrard Wheeler 2008, Arias 2013]
pH stability in Arabidopsis thaliana: 7.5 (at pH 7.5 isoenzyme NADP-ME2 retains 95% of the maximal activity) [Gerrard Wheeler 2009]; 7.5 (at pH 7.5 isoenzyme NADP-ME3 retains 95% of the maximal activity) [Gerrard Wheeler 2009]
Cloning in Arabidopsis thaliana: expression in Escherichia coli, NADP-ME1 [Wheeler 2005]; expression in Escherichia coli, NADP-ME2 [Wheeler 2005]; expression in Escherichia coli, NADP-ME3 [Wheeler 2005]; expression in Escherichia coli, NADP-ME4 [Wheeler 2005]; NADP-MDH gene, cDNA library screening, promoter analysis and DNA and amino acid sequence determination and analysis, genetic structure and sequence comparison with Brassicaceae plant sequences, overview, expression oof NADP-MDH-HIS3 fusion genes in the yeast two-hybrid system, Saccharomyces cerevisiae strain YM4271, identifying interaction with DNA binding proteins, overview [Hameister 2007]; expression of wild-type and mutant isozymes NADP-ME2 in Escherichia coli [Gerrard Wheeler 2008]; genes NADP-ME1, NADP-ME2, and NADP-ME3, quantitative RT-PCR expression analysis [Voll 2012]; expression of isozyme NADP-ME2 in Escherichia coli strain BL21(DE3) [Arias 2013]
Purification in Arabidopsis thaliana: LY-TRAP column chromatography [Begara-Morales 2019]
Names used in Arabidopsis thaliana: NADP-ME1 [Wheeler 2005, Voll 2012, Arias 2018]; NADP-ME2 [Wheeler 2005, Voll 2012]; NADP-ME3 [Wheeler 2005, Voll 2012]; NADP-ME4 [Wheeler 2005]; NADP-dependent malate dehydrogenase [Hameister 2007]; NADP-MDH [Hameister 2007]; NADP-malic enzyme [Gerrard Wheeler 2008, Gerrard Wheeler 2009, Voll 2012, Begara-Morales 2019, Chen 2019]; NADP-ME [Gerrard Wheeler 2008, Voll 2012, Arias 2013, Chen 2019]; NADP-ME2 (isoform) [Gerrard Wheeler 2009, Begara-Morales 2019]; NADP-ME3 (isoform) [Gerrard Wheeler 2009]; NADP-malic enzyme 2 [Voll 2012]; NADP-dependent malic enzyme [Arias 2013]; NADP-malate dehydrogenase [Begara-Morales 2019]; NADP-dependent malic enzyme 1 [Arias 2018]; cNAD-ME (cytosolic isoform) [Tronconi 2018]; mNAD-ME (mitochondrial isoform) [Tronconi 2018]; pNAD-ME (plastidial isoform) [Tronconi 2018]; NADP-malic enzyme 1 [Yazdanpanah 2019]; NADP-ME1 (isoform) [Yazdanpanah 2019]

Protein in Escherichia coli: gene maeB [Kwon 2007, Shin 2007]; gene maeB or ypfF, several isozymes [Bologna 2007]; maeB (P76558) (gene maeB) [Wang 2011]; maeB (P76558) [Liang 2015, Skorokhodova 2018]
Natural substrates and products in Escherichia coli: (S)-malate + NADP+ <=> pyruvate + CO2 + NADPH (the reaction plays a role in the C4 metabolism, pathway regulation, overview) [Kwon 2007]; (S)-malate + NADP+ <=> pyruvate + CO2 + NADPH (MEs are essential enzymes for growth on TCA cycle intermediates or on substrates that enter central metabolism via acetyl-coenzyme A, the reaction plays a role in the C4 metabolism, regulation, overview) [Bologna 2007]; (S)-malate + NADP+ <=> pyruvate + CO2 + NADPH [Shin 2007, Wang 2011, Liang 2015]; pyruvate + CO2 + NADPH -> (S)-malate + NADP+ [Skorokhodova 2018]
Substrates and products in Escherichia coli: (S)-malate + NADP+ <=> pyruvate + CO2 + NADPH [Kwon 2007, Bologna 2007]
Cofactors in Escherichia coli: NADP+ (specific for) [Kwon 2007]; NADPH (specific for) [Kwon 2007]; NADP+ (no activity with NAD+) [Bologna 2007]; NADPH [Bologna 2007, Shin 2007, Liang 2015, Skorokhodova 2018]; NADP+ [Shin 2007, Liang 2015]; NADP+ (dependent on) [Wang 2011]
Metals and ions in Escherichia coli: Mn2+ (activates) [Kwon 2007]; NH4Cl (activates) [Kwon 2007, Shin 2007]; KCl (activates at 2 mM) [Bologna 2007]; Mg2+ (activates at up to 4 mM, inhibition above, probably due to blockage of substrate binding) [Bologna 2007]; Mg2+ (required) [Shin 2007]; Mg2+ (activates, can partially substitute for Mn2+ to about 92% of the maximal activity) [Wang 2011]; Mn2+ (dependent on, best at 20 mM) [Wang 2011]; a divalent metal ion is required as cofactor for the reaction [Liang 2015]; CoA has little effect on MaeB [Liang 2015]
Activators (+) in Escherichia coli: acetyl phosphate [Liang 2015]; D-glucose 6-phosphate [Liang 2015]; L-aspartate [Liang 2015]; L-glutamate [Liang 2015]; the regulation of MaeB activities appears to correlate to the activation of the reverse or forward PTA reaction (interconversion of acetyl-CoA and acetyl-P) [Liang 2015]
Inhibitors (-) in Escherichia coli: Mg2+ (activates at up to 4 mM, inhibition above, probably due to blockage of substrate binding, Km is 0.19 mM) [Bologna 2007]; Ca2+ [Wang 2011]; Co2+ [Wang 2011]; Cu2+ (strong inhibition) [Wang 2011]; Zn2+ (strong inhibition) [Wang 2011]; acetyl-CoA [Liang 2015]
KM in Escherichia coli: with malate as the variable substrate the kinetics are nonhyperbolic, exhibiting a sigmoidal response with a positive Hill coefficient [Bologna 2007]; 0.0415 mM for NADP+ (pH 7.5, recombinant MaeB) [Bologna 2007]; 3.41 mM for (S)-malate (pH 7.5, recombinant MaeB) [Bologna 2007]
kcat in Escherichia coli: 66.6 s-1 for NADP+ (pH 7.5, recombinant MaeB) [Bologna 2007]
Specific activity in Escherichia coli: 0.01 µmol/min/mg (below, wild-type strain W3110) [Kwon 2007]; 1.69 µmol/min/mg (MaeB overexpressed in an anaplerotic enzyme overexpressing strain) [Kwon 2007]; 3.15 µmol/min/mg (pH 7.8, 46°C, purified recombinant enzyme) [Wang 2011]
Function in Escherichia coli: evolution (the enzyme belongs to the malic superfamily and the NAD_bind_amino_acid_DH superfamily which is a member of the Rossmann fold superfamily) [Liang 2015]; metabolism (the enzyme is involved in the transhydrogenase cycle, overview. In view of NADPH as the requisite reducing power in lipid production, the stability of malic enzyme is therefore crucial and malic enzyme activity is significant in the regulation of lipid accumulation) [Liang 2015]; physiological function (malic enzyme (ME) is a key enzyme regulating the lipid accumulation process in oleaginous microorganisms. It catalyzes the oxidative decarboxylation of L-malate to pyruvate and CO2 with concomitant reduction of NADP+ to NADPH, supplying the reducing power for fatty acid biosynthesis. The extent of lipid accumulation in some fungi is identified to be controlled by ME acting as the sole source of NADPH. Unique role of malic enzyme to provide NADPH for fatty acid synthesis as well as fatty acid desaturation) [Liang 2015]; malfunction (enzyme inactivation improves the anaerobic production of four-carbon dicarboxylic acids by recombinant Escherichia coli strains expressing oxaloacetate-forming pyruvate carboxylase) [Skorokhodova 2018]
Localisation in Escherichia coli: cytosol [Liang 2015]
Variants in Escherichia coli: effects of enzyme overexpression on the concentration of CO2 and the C4 metabolsim in wild-type strain and strains overexpressing other anaeplerotic enzymes, phenotypes, overview [Kwon 2007]; deletion of gene maeB by chromosomal homologous recombination [Wang 2011]
Subunits in Escherichia coli: MaeB possesses a multimodular structure, it is composed of two distinct domains, MWs of the different isozymes, overview [Bologna 2007]; x * 83000, SDS-PAGE [Wang 2011]
Molecular weight in Escherichia coli: 83000 Da (x * 83000, SDS-PAGE) [Wang 2011]
pH optimum in Escherichia coli: 8.1 (assay at) [Kwon 2007, Shin 2007]; 7 (reverse reaction) [Bologna 2007]; 7.5 (forward reaction) [Bologna 2007]; 7.8 [Wang 2011]
pH range in Escherichia coli: 5.5-8.5 [Bologna 2007]; 7.5-10.5 (activity range, profile overview) [Wang 2011]
Temperature optimum in Escherichia coli: 37 °C (assay at) [Kwon 2007, Shin 2007]; 46 °C [Wang 2011]
Temperature range in Escherichia coli: 25-55 °C (activity range, profile overview) [Wang 2011]
Cloning in Escherichia coli: gene maeB, overexpression in wild-type strain W3110, and in strains deficient for pyruvate formate lyase, lactate dehydrogenase, and glucose phosphotransferase, overview [Kwon 2007]; subcloning in strain K-12, expression of the His-tagged enzyme in strain BL21(DE3) [Bologna 2007]; co-expression in strain W3110 with 5-aminolevulinate synthase, EC 2.3.1.37, from Rhodobacter sphaeroides, hemA gene, for reconstruction of the 5-aminolevulinic acid biosynthesis, subcloning in strain DH5alpha, increased C4 metabolism via NADP-dependent malic enzyme expression results in increased 5-aminolevulinate production by 5-aminolevulinate synthase in Escherichia coli [Shin 2007]; gene maeB, expression of His-tagged enzyme in Escherichia coli strain BL21(DE3) [Wang 2011]; gene maeB, sequence comparisons, recombinant expression in Escherichia coli strain BL21 resulting in increased malic enzyme activity and a 4fold enhancement in lipid content. Overexpressing the NADP-ME of Escherichia coli strain BL21 results in a 15% decrease in fatty acid production instead [Liang 2015]
Purification in Escherichia coli: recombinant His-tagged MaeB from strain BL21(DE3) by nickel affinity chromatography [Bologna 2007]; recombinant His-tagged enzyme from Escherichia coli strain BL21(DE3) by nickel affinity chromatography [Wang 2011]
Names used in Escherichia coli: MaeB [Kwon 2007, Bologna 2007, Shin 2007, Wang 2011, Liang 2015, Skorokhodova 2018]; NADP-dependent malic enzyme [Kwon 2007, Shin 2007, Wang 2011]; NADP-specific ME [Bologna 2007]; malic enzyme [Liang 2015]; NADP-ME [Liang 2015, Skorokhodova 2018]; NADPH-dependent malic enzyme [Skorokhodova 2018]

Protein in Ricinus communis: studied in [Colombo 1997]; cv. Baker 296 [Shearer 2004]
Natural substrates and products in Ricinus communis: (S)-malate + NADP+ <=> pyruvate + CO2 + NADPH (enzyme is involved in fatty acid biosynthesis in oil seed leucoplasts, overview) [Shearer 2004]
Substrates and products in Ricinus communis: (S)-malate + NADP+ <=> pyruvate + CO2 + NADPH (reaction velocity is 29times higher in the direction of decarboxylation than in the direction of the carboxylation) [Colombo 1997]; pyruvate + CO2 + NADPH <=> L-malate + NADP+ (reaction velocity is 29times higher in the direction of decarboxylation than in the direction of the carboxylation) [Colombo 1997]; (S)-malate + NADP+ <=> pyruvate + CO2 + NADPH (decarboxylation is favoured) [Shearer 2004]
Cofactors in Ricinus communis: NADP+ (cofactor) [Colombo 1997]; NADPH (cofactor) [Colombo 1997]; NADP+ (absolutely specific for, no activity with NAD+) [Shearer 2004]; NADPH [Shearer 2004]
Metals and ions in Ricinus communis: Mg2+ (Mn2+ or Mg2+ required) [Colombo 1997]; Mn2+ (Mn2+ or Mg2+ required) [Colombo 1997]; Mg2+ (enzyme requires either Mg2+ or Mn2+ for activity, no activity without divalent cation) [Shearer 2004]; Mn2+ (enzyme requires either Mg2+ or Mn2+ for activity, no activity without divalent cation) [Shearer 2004]
Activators (+) in Ricinus communis: acetyl-CoA (activates) [Colombo 1997]; CoA (activates) [Colombo 1997]; palmitoyl-CoA (activates) [Colombo 1997]; succinate (activates) [Colombo 1997]; acetyl carnitine (19% activation at 5 mM) [Shearer 2004]; acetyl-CoA (24% activation at 0.005 mM) [Shearer 2004]; ATP (18% activation at 5 mM) [Shearer 2004]; citrate (22% activation at 5 mM) [Shearer 2004]; CoA (29% activation at 0.005 mM) [Shearer 2004]; L-glutamate (15% activation at 5 mM) [Shearer 2004]; malonyl-CoA (15% activation at 0.005 mM) [Shearer 2004]; palmitoyl-CoA (69% activation at 0.005 mM) [Shearer 2004]; succinate (65% activation at 5 mM) [Shearer 2004]; UDP (10% activation at 5 mM) [Shearer 2004]
Inhibitors (-) in Ricinus communis: AMP (41% inhibition at 5 mM) [Shearer 2004]; cAMP (10% inhibition at 5 mM) [Shearer 2004]; CO2 (product inhibition, uncompetitive with respect to L-malate and NADP+, 39% inhibition at 25 mM) [Shearer 2004]; D-fructose-1,6-bisphosphate (13% inhibition at 5 mM) [Shearer 2004]; GDP (13% inhibition at 5 mM) [Shearer 2004]; NADPH (product inhibition, competitive with respect to L-malate and NADP+) [Shearer 2004]; oxalate (51% inhibition at 1 mM) [Shearer 2004]; phosphoenolpyruvate (39% inhibition at 5 mM) [Shearer 2004]; pyruvate (product inhibition, competitive with respect to L-malate, 16% inhibition at 5 mM) [Shearer 2004]
Ki in Ricinus communis: inhibition kinetics [Shearer 2004]; 0.016 mM for pyruvate (pH 7.6-7.7, 25°C) [Shearer 2004]; 0.046 mM for NADPH (versus NADP+, pH 7.6-7.7, 25°C) [Shearer 2004]; 0.372 mM for CO2 (versus NADP+, pH 7.6-7.7, 25°C) [Shearer 2004]; 0.492 mM for NADPH (versus L-malate, pH 7.6-7.7, 25°C) [Shearer 2004]; 0.83 mM for CO2 (versus L-malate, pH 7.6-7.7, 25°C) [Shearer 2004]
KM in Ricinus communis: 0.0082 mM for NADP+ [Colombo 1997]; 0.68 mM for L-malate [Colombo 1997]; 8.2 mM for NADP+ [Colombo 1997]; 0.0103 mM for NADP+ (pH 7.6-7.7, 25°C) [Shearer 2004]; 0.22 mM for L-malate (pH 7.6-7.7, 25°C) [Shearer 2004]
Specific activity in Ricinus communis: 18.2 µmol/min/mg (purified enzyme) [Shearer 2004]
Localisation in Ricinus communis: leucoplast [Shearer 2004]
Source tissue in Ricinus communis: cotyledon [Colombo 1997]; endosperm (developing, maximal at stage 7 of endosperm development, overview) [Shearer 2004]; seed [Shearer 2004]
Subunits in Ricinus communis: tetramer (4 * 72000, SDS-PAGE) [Colombo 1997]; tetramer (4 * 63000, approximately, SDS-PAGE) [Shearer 2004]
Molecular weight in Ricinus communis: 72000 Da (4 * 72000, SDS-PAGE) [Colombo 1997]; 285000 Da (gel filtration) [Colombo 1997]; 63000 Da (4 * 63000, approximately, SDS-PAGE) [Shearer 2004]; 254000 Da (gel filtration) [Shearer 2004]
pH optimum in Ricinus communis: 6.9-7.2 [Colombo 1997]; 7.1 [Colombo 1997]; 7.6-7.7 (both reaction directions) [Shearer 2004]
pH range in Ricinus communis: 6.5-7.5 (pH 6.5: about 55% of maximal activity, pH 7.5: about 35% of maximal activity) [Colombo 1997]; 7-8.2 (broad range, 80% of maximal activity at pH 7.0 and pH 8.2) [Shearer 2004]
Temperature optimum in Ricinus communis: 25 °C (assay at, both reaction directions) [Shearer 2004]
Thermal stability in Ricinus communis: 44 °C (stable for at least 10 min) [Shearer 2004]
Purification in Ricinus communis: partial [Colombo 1997]; 5160fold from oil seed [Shearer 2004]
Names used in Ricinus communis: NADP-dependent malic enzyme [Shearer 2004]; NADP-ME [Shearer 2004]

Protein in Trypanosoma cruzi: studied in [Leroux 2011]
Natural substrates and products in Trypanosoma cruzi: (S)-malate + NADP+ <=> pyruvate + CO2 + NADPH [Leroux 2011]; (S)-malate + NADP+ -> pyruvate + NADPH + H+ + CO2 [Leroux 2011]
Substrates and products in Trypanosoma cruzi: (S)-malate + NADP+ <=> pyruvate + NADPH + H+ + CO2 (oxaloacetate represents the intermediate resulting from dehydrogenation of malate during the first step of the catalytic cycle of MEs) [Leroux 2011]
Cofactors in Trypanosoma cruzi: NADP+ [Leroux 2011]; NADP+ (specific for) [Leroux 2011]; NADPH [Leroux 2011]; NADPH (specific for) [Leroux 2011]
Metals and ions in Trypanosoma cruzi: Mg2+ (highly activating, kcat is 461/s and Km 0.04 mM for ME1, and kcat is 864/s and Km 0.57 mM for ME2) [Leroux 2011]; Mg2+ (can partially substitute for Mn2+, activates) [Leroux 2011]; Mn2+ (activates, required) [Leroux 2011]; Mn2+ (activates, kcat is 518/s and Km 0.0043 mM for ME1, and kcat is 687/s and Km 0.0091 mM for ME2) [Leroux 2011]
Activators (+) in Trypanosoma cruzi: L-aspartate (10fold activation) [Leroux 2011]; L-aspartate (the cytosolic isozyme is over 10fold activated by L-aspartate) [Leroux 2011]
Inhibitors (-) in Trypanosoma cruzi: oxaloacetate (competitive) [Leroux 2011]
KM in Trypanosoma cruzi: 0.027 mM for NADP+ (isozyme ME1, pH 7.4, temperature not specified in the publication) [Leroux 2011]; 0.027 mM for NADP+ (pH and temperature not specified in the publication, recombinant isozyme ME1, in presence of 0.5 mM Mn2+) [Leroux 2011]; 0.032 mM for NADP+ (isozyme ME2, pH 7.4, temperature not specified in the publication) [Leroux 2011]; 0.032 mM for NADP+ (pH and temperature not specified in the publication, recombinant isozyme ME2, in presence of 0.5 mM Mn2+) [Leroux 2011]; 0.13 mM for (S)-malate (isozyme ME1, pH 7.4, temperature not specified in the publication) [Leroux 2011]; 0.13 mM for (S)-malate (pH and temperature not specified in the publication, recombinant isozyme ME1, in presence of 0.5 mM Mn2+) [Leroux 2011]; 2.3 mM for (S)-malate (isozyme ME2, pH 7.4, temperature not specified in the publication) [Leroux 2011]; 2.3 mM for (S)-malate (pH and temperature not specified in the publication, recombinant isozyme ME2, in presence of 0.5 mM Mn2+) [Leroux 2011]; 5.1 mM for pyruvate (isozyme ME2, with NADPH and CO2, pH 7.4, temperature not specified in the publication) [Leroux 2011]; 5.1 mM for pyruvate (pH and temperature not specified in the publication, recombinant isozyme ME2, in presence of 0.5 mM Mn2+) [Leroux 2011]; 7.6 mM for pyruvate (isozyme ME1, with NADPH and CO2, pH 7.4, temperature not specified in the publication) [Leroux 2011]; 7.6 mM for pyruvate (pH and temperature not specified in the publication, recombinant isozyme ME1, in presence of 0.5 mM Mn2+) [Leroux 2011]
kcat in Trypanosoma cruzi: 8.3 s-1 for pyruvate (isozyme ME1, with NADPH and CO2, pH 7.4, temperature not specified in the publication) [Leroux 2011]; 8.3 s-1 for pyruvate (pH and temperature not specified in the publication, recombinant isozyme ME1, in presence of 0.5 mM Mn2+) [Leroux 2011]; 39 s-1 for pyruvate (isozyme ME2, with NADPH and CO2, pH 7.4, temperature not specified in the publication) [Leroux 2011]; 39 s-1 for pyruvate (pH and temperature not specified in the publication, recombinant isozyme ME2, in presence of 0.5 mM Mn2+) [Leroux 2011]; 504 s-1 for NADP+ (isozyme ME1, pH 7.4, temperature not specified in the publication) [Leroux 2011]; 504 s-1 for NADP+ (pH and temperature not specified in the publication, recombinant isozyme ME1, in presence of 0.5 mM Mn2+) [Leroux 2011]; 518 s-1 for (S)-malate (isozyme ME1, pH 7.4, temperature not specified in the publication) [Leroux 2011]; 518 s-1 for (S)-malate (pH and temperature not specified in the publication, recombinant isozyme ME1, in presence of 0.5 mM Mn2+) [Leroux 2011]; 683 s-1 for (S)-malate (isozyme ME2, pH 7.4, temperature not specified in the publication) [Leroux 2011]; 683 s-1 for (S)-malate (pH and temperature not specified in the publication, recombinant isozyme ME2, in presence of 0.5 mM Mn2+) [Leroux 2011]; 691 s-1 for NADP+ (isozyme ME2, pH 7.4, temperature not specified in the publication) [Leroux 2011]; 691 s-1 for NADP+ (pH and temperature not specified in the publication, recombinant isozyme ME2, in presence of 0.5 mM Mn2+) [Leroux 2011]
kcat/KM in Trypanosoma cruzi: 1.1 mM-1 s-1 for pyruvate (isozyme ME1, with NADPH and CO2, pH 7.4, temperature not specified in the publication) [Leroux 2011]; 1.1 mM-1 s-1 for pyruvate (pH and temperature not specified in the publication, recombinant isozyme ME1, in presence of 0.5 mM Mn2+) [Leroux 2011]; 8 mM-1 s-1 for pyruvate (isozyme ME2, with NADPH and CO2, pH 7.4, temperature not specified in the publication) [Leroux 2011]; 8 mM-1 s-1 for pyruvate (pH and temperature not specified in the publication, recombinant isozyme ME2, in presence of 0.5 mM Mn2+) [Leroux 2011]; 297 mM-1 s-1 for (S)-malate (isozyme ME2, pH 7.4, temperature not specified in the publication) [Leroux 2011]; 297 mM-1 s-1 for (S)-malate (pH and temperature not specified in the publication, recombinant isozyme ME2, in presence of 0.5 mM Mn2+) [Leroux 2011]; 3981 mM-1 s-1 for (S)-malate (isozyme ME1, pH 7.4, temperature not specified in the publication) [Leroux 2011]; 3981 mM-1 s-1 for (S)-malate (pH and temperature not specified in the publication, recombinant isozyme ME1, in presence of 0.5 mM Mn2+) [Leroux 2011]; 18680 mM-1 s-1 for NADP+ (isozyme ME1, pH 7.4, temperature not specified in the publication) [Leroux 2011]; 18680 mM-1 s-1 for NADP+ (pH and temperature not specified in the publication, recombinant isozyme ME1, in presence of 0.5 mM Mn2+) [Leroux 2011]; 21600 mM-1 s-1 for NADP+ (isozyme ME2, pH 7.4, temperature not specified in the publication) [Leroux 2011]; 21600 mM-1 s-1 for NADP+ (pH and temperature not specified in the publication, recombinant isozyme ME2, in presence of 0.5 mM Mn2+) [Leroux 2011]
Function in Trypanosoma cruzi: physiological function (in those environments where glucose is very low or absent, the pathogen depends on NADP-linked dehydrogenases such as the MEs for NADPH production, as in those conditions the pentose phosphate pathway cannot serve as a source of essential reducing power) [Leroux 2011]; physiological function (possibly, in those environments where glucose is very low or absent, the pathogen depends on NADP-linked dehydrogenases such as the MEs for NADPH production, as in those conditions the pentose phosphate pathway cannot serve as a source of essential reducing power) [Leroux 2011]
Localisation in Trypanosoma cruzi: cytosol (cytosolic isozyme, the cytosolic isoform appears to be more abundant in the insect stages of the parasite) [Leroux 2011]; cytosol (the cytosolic isoform is more abundant in the insect stages of the parasite) [Leroux 2011]; mitochondrion (mitochondrial isozyme, the expression of the mitochondrial isozyme seems to be clearly upregulated in amastigotes) [Leroux 2011]; mitochondrion (expression of the mitochondrial ME is upregulated in amastigotes) [Leroux 2011]
Source tissue in Trypanosoma cruzi: amastigote [Leroux 2011]; epimastigote [Leroux 2011]; the expression of the mitochondrial isozyme seems to be clearly upregulated in amastigotes, whereas the cytosolic isoform appears to be more abundant in the insect stages of the parasite [Leroux 2011]; expression of the mitochondrial ME is upregulated in amastigotes, while the cytosolic isoform is more abundant in the insect stages of the parasite [Leroux 2011]
Subunits in Trypanosoma cruzi: tetramer [Leroux 2011]
pH optimum in Trypanosoma cruzi: 7.4 (assay at) [Leroux 2011]
Cloning in Trypanosoma cruzi: cytosolic and mitochondrial isozymes, expression of His-tagged ME2 in Escherichia coli Rosetta (DE3)pLysS and of His-tagged ME1 in Escherichia coli BL(DE3) [Leroux 2011]; expression of His-tagged isozymes ME1 and ME2 in Escherichia coli strain BL21(DE3) [Leroux 2011]
Purification in Trypanosoma cruzi: recombinant His-tagged cytosolic and mitochondrial isozymes from Escherichia coli by nickel affinity chromatography [Leroux 2011]; recombinant His-tagged isozymes ME1 and ME2 from Escherichia coli strain BL21(DE3) by nickel affinity chromatography [Leroux 2011]
Names used in Trypanosoma cruzi: malic enzyme [Leroux 2011]

References:
[Colombo 1997] Colombo, S.L.; Andreo, C.S.; Podesta, F.E. Carbon metabolism in germinating Ricinus communis cotyledons. Purification, characterization and developmental profile of NADP-dependent malic enzyme (1997), Physiol. Plant., 101, 821-826.
[Shearer 2004] Shearer, H.L.; Turpin, D.H.; Dennis, D.T. Characterization of NADP-dependent malic enzyme from developing castor oil seed endosperm (2004), Arch. Biochem. Biophys., 429, 134-144.
[Wheeler 2005] Wheeler, M.C.; Tronconi, M.A.; Drincovich, M.F.; Andreo, C.S.; Fluegge, U.I.; Maurino, V.G. A comprehensive analysis of the NADP-malic enzyme gene family of Arabidopsis (2005), Plant Physiol., 139, 39-51.
[Kwon 2007] Kwon, Y.D.; Kwon, O.H.; Lee, H.S.; Kim, P. The effect of NADP-dependent malic enzyme expression and anaerobic C4 metabolism in Escherichia coli compared with other anaplerotic enzymes (2007), J. Appl. Microbiol., 103, 2340-2345.
[Bologna 2007] Bologna, F.P.; Andreo, C.S.; Drincovich, M.F. Escherichia coli malic enzymes: two isoforms with substantial differences in kinetic properties, metabolic regulation, and structure (2007), J. Bacteriol., 189, 5937-5946.
[Shin 2007] Shin, J.A.; Kwon, Y.D.; Kwon, O.H.; Lee, H.S.; Kim, P. 5-aminolevulinic acid biosynthesis in Escherichia coli coexpressing NADP-dependent malic enzyme and 5-aminolevulinate synthase (2007), J. Microbiol. Biotechnol., 17, 1579-1584.
[Hameister 2007] Hameister, S.; Becker, B.; Holtgrefe, S.; Strodtkoetter, I.; Linke, V.; Backhausen, J.E.; Scheibe, R. Transcriptional regulation of NADP-dependent malate dehydrogenase: comparative genetics and identification of DNA-binding proteins (2007), J. Mol. Evol., 65, 437-455.
[Gerrard Wheeler 2008] Gerrard Wheeler, M.C.; Arias, C.L.; Tronconi, M.A.; Maurino, V.G.; Andreo, C.S.; Drincovich, M.F. Arabidopsis thaliana NADP-malic enzyme isoforms: high degree of identity but clearly distinct properties (2008), Plant Mol. Biol., 67, 231-242.
[Gerrard Wheeler 2009] Gerrard Wheeler, M.C.; Arias, C.L.; Maurino, V.G.; Andreo, C.S.; Drincovich, M.F. Identification of domains involved in the allosteric regulation of cytosolic Arabidopsis thaliana NADP-malic enzymes (2009), FEBS J., 276, 5665-5677.
[Leroux 2011] Leroux, A.; Maugeri, D.; Opperdoes, F.; Cazzulo, J.; Nowicki, C. Comparative studies on the biochemical properties of the malic enzymes from Trypanosoma cruzi and Trypanosoma brucei (2011), FEMS Microbiol. Lett., 314, 25-33.
[Wang 2011] Wang, B.; Wang, P.; Zheng, E.; Chen, X.; Zhao, H.; Song, P.; Su, R.; Li, X.; Zhu, G. Biochemical properties and physiological roles of NADP-dependent malic enzyme in Escherichia coli (2011), J. Microbiol., 49, 797-802.
[Voll 2012] Voll, L.; Zell, M.; Engelsdorf, T.; Saur, A.; Wheeler, M.; Drincovich, M.; Weber, A.; Maurino, V. Loss of cytosolic NADP-malic enzyme 2 in Arabidopsis thaliana is associated with enhanced susceptibility to Colletotrichum higginsianum (2012), New Phytol., 195, 189-202.
[Arias 2013] Arias, C.; Andreo, C.; Drincovich, M.; Gerrard Wheeler, M. Fumarate and cytosolic pH as modulators of the synthesis or consumption of C4 organic acids through NADP-malic enzyme in Arabidopsis thaliana (2013), Plant Mol. Biol., 81, 297-307.
[Liang 2015] Liang, Y.; Jiang, J. Characterization of malic enzyme and the regulation of its activity and metabolic engineering on lipid production (2015), RSC Adv., 5, 45558-45570.
[Begara-Morales 2019] Begara-Morales, J.C.; Sanchez-Calvo, B.; Gomez-Rodriguez, M.V.; Chaki, M.; Valderrama, R.; Mata-Perez, C.; Lopez-Jaramillo, J.; Corpas, F.J.; Barroso, J.B. Short-term low temperature induces nitro-oxidative stress that deregulates the NADP-Malic enzyme function by tyrosine nitration in Arabidopsis thaliana (2019), Antioxidants (Basel), 8, 448 .
[Skorokhodova 2018] Skorokhodova, A.; Gulevich, A.; Debabov, V. Inactivation of malic enzymes improves the anaerobic production of four-carbon dicarboxylic acids by recombinant Escherichia coli strains expressing pyruvate carboxylase (2018), Appl. Biochem. Microbiol., 54, 849-854 .
[Arias 2018] Arias, C.L.; Pavlovic, T.; Torcolese, G.; Badia, M.B.; Gismondi, M.; Maurino, V.G.; Andreo, C.S.; Drincovich, M.F.; Gerrard Wheeler, M.C.; Saigo, M. NADP-dependent malic enzyme 1 participates in the abscisic acid response in Arabidopsis thaliana (2018), Front. Plant Sci., 9, 1637 .
[Tronconi 2018] Tronconi, M.A.; Andreo, C.S.; Drincovich, M.F. Chimeric structure of plant malic enzyme family Different evolutionary scenarios for NAD- and NADP-dependent isoforms (2018), Front. Plant Sci., 9, 565 .
[Yazdanpanah 2019] Yazdanpanah, F.; Maurino, V.G.; Mettler-Altmann, T.; Buijs, G.; Bailly, M.N.; Karimi Jashni, M.; Willems, L.; Sergeeva, L.I.; Rajjou, L.C.; Hilhorst, H.W.M.; Bentsink, L.N. NADP-malic enzyme 1 affects germination after seed storage in Arabidopsis thaliana (2019), Plant Cell Physiol., 60, 318-328 .
[Chen 2019] Chen, Q.; Wang, B.; Ding, H.; Zhang, J.; Li, S. Review The role of NADP-malic enzyme in plants under stress (2019), Plant Sci., 281, 206-212 .